Target: TENT2
Organism: Homo sapiens
Identifier: Q6PIY7
Protein name: Poly(A) RNA polymerase GLD2

Regulation collected from pathway and interaction resources:
- PRKACA (cAMP-dependent protein kinase catalytic subunit alpha) inhibits TENT2 [PhosphoSite, SIGNOR, iPTMnet; PMID 31057087, 34288801]
- AKT1 (RAC-alpha serine/threonine-protein kinase) inhibits TENT2 [PhosphoSite, REACH, SIGNOR, Sparser, iPTMnet; PMID 31057087]
- PRKACB (cAMP-dependent protein kinase catalytic subunit beta) inhibits TENT2 [SIGNOR, iPTMnet; PMID 31057087]
- PRKACG (cAMP-dependent protein kinase catalytic subunit gamma) inhibits TENT2 [SIGNOR, iPTMnet; PMID 31057087]
- Phosphorylation at Ser110 by AKT1 [PhosphoSite]
- Phosphorylation at Ser116 by PRKACB [SIGNOR; PMID 31057087]; PRKACA [PhosphoSite, SIGNOR; PMID 31057087]; PRKACG [SIGNOR; PMID 31057087]; AKT1 [PhosphoSite, REACH, SIGNOR, Sparser; PMID 31057087]

Intercellular roles and location: intracellular